# bacterial microcompartment shell protein
KEGG ortholog K27272
Symbol: pduT

Functional classification:
- KEGG Orthology (KO) > Not Included in Pathway or Brite > Unclassified: signaling and cellular processes > Structural proteins

Cross-references:
- COG: COG4577

References:
- Chowdhury C and Bobik TA. Engineering the PduT shell protein to modify the permeability of the 1,2-propanediol microcompartment of Salmonella. Microbiology (Reading) 165:1355-1364 (2019) doi:10.1099/mic.0.000872
- Bobik TA et al. The propanediol utilization (pdu) operon of Salmonella enterica serovar Typhimurium LT2 includes genes necessary for formation of polyhedral organelles involved in coenzyme B(12)-dependent 1, 2-propanediol degradation. J Bacteriol 181:5967-75 (1999) doi:10.1128/JB.181.19.5967-5975.1999
